3-hydroxy-3-methylbutanenitrile (cpd46589) in ModelSEED biochemistry

formula C5H9NO, charge 0, mass 99.132; SMILES CC(C)(O)CC#N; InChIKey CWPMDJFBWQJRGT-UHFFFAOYSA-N

MetaCyc CPD-22478

Formed in:
- O2 + Reduced flavin + isovaleronitrile <=> H2O + H+ + Flavin + 3-hydroxy-3-methylbutanenitrile (rxn57424)
Consumed in:
- UDP-glucose + 3-hydroxy-3-methylbutanenitrile <=> UDP + H+ + epidermin (rxn60523)
- 3-hydroxy-3-methylbutanenitrile <=> H2O + 3-methyl-2-butenenitrile (rxn60681)